SynGO synapse annotation of Stx1a
GO-CAM causal activity model. Organism: Rattus norvegicus.
Rationale: By application of cryoimmunogold labelling on rat cerebellum sections, Koh et al demonstrate that HPC-1 is localized on plasma membrane and synaptic vesicles of presynaptic boutons which form synapses with Purkenje cells (Fig. 3 and Fig. 11). 2/9/2017 Pim - Based on the known transmembrane topology of the protein, the "integral component of ... membrane" term was chosen.. Experimental description: Information is in the figure legends and in the title of the article.
Gene products: Stx1a

Annotated activities:
1. activity of Stx1a [electron microscopy, immunodetection assay, microscopy: PMID 8301329]
   occurs in: presynaptic membrane (part of cerebellum) [PMID 8301329]